Organism: Desulfitobacterium hafniense (strain Y51)

Member: 7-cyano-7-deazaguanine synthase 1, gene queC1 (DSY0668), UniProt Q24ZT5, EC 6.3.4.20
  7-carboxy-7-carbaguanine + NH4(+) + 2 ATP => 7-cyano-7-carbaguanine + 2 AMP + 2 diphosphate + 2 H(+) [RHEA:27982]
  7-carboxy-7-carbaguanine + ATP + H(+) => 7-carboxyadenylyl-7-carbaguanine + diphosphate [RHEA:85175]
  7-carboxyadenylyl-7-carbaguanine + NH4(+) => 7-amido-7-carbaguanine + AMP + 2 H(+) [RHEA:85179]
  7-amido-7-carbaguanine + ATP => 7-iminomethyladenylyl-7-carbaguanine + diphosphate [RHEA:85183]
  7-iminomethyladenylyl-7-carbaguanine => 7-cyano-7-carbaguanine + AMP + H(+) [RHEA:85187]
  Cofactors: Zn(2+)
  Function: Catalyzes the ATP-dependent conversion of 7-carboxy-7-deazaguanine (CDG) to 7-cyano-7-deazaguanine (preQ(0)).
  Evidence for the pathway: by sequence model
Member: 7-cyano-7-deazaguanine synthase 2, gene queC2 (DSY2055), UniProt Q24VU8, EC 6.3.4.20
  7-carboxy-7-carbaguanine + NH4(+) + 2 ATP => 7-cyano-7-carbaguanine + 2 AMP + 2 diphosphate + 2 H(+) [RHEA:27982]
  7-carboxy-7-carbaguanine + ATP + H(+) => 7-carboxyadenylyl-7-carbaguanine + diphosphate [RHEA:85175]
  7-carboxyadenylyl-7-carbaguanine + NH4(+) => 7-amido-7-carbaguanine + AMP + 2 H(+) [RHEA:85179]
  7-amido-7-carbaguanine + ATP => 7-iminomethyladenylyl-7-carbaguanine + diphosphate [RHEA:85183]
  7-iminomethyladenylyl-7-carbaguanine => 7-cyano-7-carbaguanine + AMP + H(+) [RHEA:85187]
  Cofactors: Zn(2+)
  Evidence for the pathway: by sequence model

Pathway: 7-cyano-7-deazaguanine biosynthesis (purine metabolism) in Desulfitobacterium hafniense (strain Y51).
